Organism: Mus musculus
Source: miRTarBase
Content: experimentally tested microRNA to target interactions; genes are those of the organism named

Weak evidence from HITS-CLIP, PMID 21258322 (13):
- Lgr5 (leucine rich repeat containing G protein coupled receptor 5)
- Dlgap5 (DLG associated protein 5)
- Chek2 (checkpoint kinase 2)
- Zfp933 (zinc finger protein 933)
- Fzd7 (frizzled class receptor 7)
- Bckdk (branched chain ketoacid dehydrogenase kinase)
- Zfp617 (zinc finger protein 617)
- Rpl7l1 (ribosomal protein L7-like 1)
- Camsap1 (calmodulin regulated spectrin-associated protein 1)
- Ap5z1 (adaptor-related protein complex 5, zeta 1 subunit)
- Grk4 (G protein-coupled receptor kinase 4)
- 1700025G04Rik (RIKEN cDNA 1700025G04 gene)
- Slc22a15 (solute carrier family 22 (organic anion/cation transporter), member 15)

Weak evidence from HITS-CLIP, PMID 23142080 (6):
Arl6ip1 Cbln2 Rpsa Sp4 Stk32b Syndig1l

Weak evidence from HITS-CLIP, PMID 25083871 (7):
- 2510002D24Rik (RIKEN cDNA 2510002D24 gene)
- Ca5a (carbonic anhydrase 5A)
- Crispld1 (cysteine-rich secretory protein LCCL domain containing 1)
- Ercc4 (excision repair cross-complementing rodent repair deficiency, complementation group 4)
- Fsd1l (fibronectin type III and SPRY domain containing 1-like)
- Fxn (frataxin)
- Hspb7 (heat shock protein family B (small) member 7)

microRNA: mmu-miR-3113-5p
